An enzyme

Reaction:
* creatine + H2O = sarcosine + urea

Reactions in KEGG:
* Creatine + H2O <=> Sarcosine + Urea (R01566)

Substrates:
* creatine; H2O

Products:
* sarcosine; urea

Pathways:
* Glycine, serine and threonine metabolism (map00260)
* Arginine and proline metabolism (map00330)
* Metabolic pathways (map01100)

The enzyme described above: creatinase
EC 3.5.3.3
Class: Hydrolases > Acting on carbon-nitrogen bonds, other than peptide bonds > In linear amidines
Systematic name: creatine amidinohydrolase

Orthologs:
* creatinase (K08688)

History:
* EC 3.5.3.3 created 1961

References:
* ROCHE J et al. [On the specificity of certain bacterial deguanidases generating urea and on arginindihydrolase.] Biochim Biophys Acta 6:210-6 (1950) PMID:14791411
* Yoshimoto T et al. Purification, crystallization, and some properties of creatine amidinohydrolase from Pseudomonas putida. J Biochem (Tokyo) 79:1381-3 (1976) PMID:8443
